MNXR196183: R08796

Reaction: hexanoyl-CoA (MNXM1103616) + malonyl-CoA (MNXM1106093) + (E)-4-coumaroyl-CoA (MNXM1363816) + H(+) (MNXM1) + H2O (WATER) = 1-(4-Hydroxyphenyl)-1-decene-3,5-dione (MNXM1372205) + 2 CO2 (MNXM13) + 3 CoA (MNXM727276)
Mass and charge balanced.
Compounds:
- hexanoyl-CoA (MNXM1103616; chebi:62620), C27H42N7O17P3S, charge -4, SMILES CCCCCC(=O)SCCNC(=O)CCNC(=O)[C@H](O)C(C)(C)COP(=O)([O-])OP(=O)([O-])OC[C@H]1O[C@@H](N2C=NC3=C2N=CN=C3N)[C@H](O)[C@@H]1OP(=O)([O-])[O-]
- malonyl-CoA (MNXM1106093; chebi:57384), C24H33N7O19P3S, charge -5, SMILES CC(C)(COP(=O)([O-])OP(=O)([O-])OC[C@H]1O[C@@H](N2C=NC3=C2N=CN=C3N)[C@H](O)[C@@H]1OP(=O)([O-])[O-])[C@@H](O)C(=O)NCCC(=O)NCCSC(=O)CC(=O)[O-]
- (E)-4-coumaroyl-CoA (MNXM1363816; chebi:85008), C30H38N7O18P3S, charge -4, SMILES CC(C)(COP(=O)([O-])OP(=O)([O-])OC[C@H]1O[C@@H](N2C=NC3=C2N=CN=C3N)[C@H](O)[C@@H]1OP(=O)([O-])[O-])[C@@H](O)C(=O)NCCC(=O)NCCSC(=O)/C=C/C1=CC=C(O)C=C1
- H(+) (MNXM1; mnx:PROTON), H, charge 1, SMILES [H+]
- H2O (WATER; mnx:WATER), H2O, charge 0, SMILES [H]O[H]
- 1-(4-Hydroxyphenyl)-1-decene-3,5-dione (MNXM1372205; seedM:cpd17841), C16H20O3, charge 0, SMILES CCCCCC(=O)/C=C(O)/C=C/C1=CC=C(O)C=C1
- CO2 (MNXM13; chebi:16526), CO2, charge 0, SMILES O=C=O
- CoA (MNXM727276; chebi:57287), C21H32N7O16P3S, charge -4, SMILES CC(C)(COP(=O)([O-])OP(=O)([O-])OC[C@H]1O[C@@H](N2C=NC3=C2N=CN=C3N)[C@H](O)[C@@H]1OP(=O)([O-])[O-])[C@@H](O)C(=O)NCCC(=O)NCCS

The same reaction in each source database:
- ModelSEED rxn15792 (R08796): H2O + H+ + Malonyl-CoA + 4-Coumaroyl-CoA + Hexanoyl-CoA = 3 CoA + 2 CO2 + 1-(4-Hydroxyphenyl)-1-decene-3,5-dione
